Putrescine biosynthesis via L-ornithine pathway in Erythroxylum novogranatense (Peruvian coca) (Erythroxylum coca var. novogranatense)

Class: Amine and polyamine biosynthesis

Sub-pathway: putrescine from L-ornithine
Step 1 of 1: Ornithine decarboxylase, gene ODC, UniProt A0A9E8M4N8, EC 4.1.1.17
  L-ornithine + H(+) => putrescine + CO2 [RHEA:22964] PMID:36376019
  Cofactors: pyridoxal 5'-phosphate
  Evidence for the pathway: experimental (PMID:36376019)
